Aromatic Foldamer-derived Transmembrane Transporter (AFTT) Family (TC 1.D.281)

Transporter Classification Database family. Class 1: Channels/Pores; subclass 1.D: Non-Ribosomally Synthesized Channels.

The Aromatic Foldamer-derived Transmembrane Transporter (AFTT) Family Zhang et al. 2024 published a review, the first to focus on transmembrane transporters derived from aromatic foldamers, with most studies reported over the past decade. These foldamers have made significant strides in mimicking the essential functions of natural ion channel proteins. With their aromatic backbones rigidified by intramolecular hydrogen bonds or differential repulsive forces, this innovative family of molecules stands out for its structural diversity and functional adaptability. They achieve efficient and selective ion and molecule transport across lipid bilayers via carefully designed helical structures and tunable large cavities (Zhang et al. 2024). Recent developments highlight the transformative potential of foldamers in therapeutic applications and biomaterial engineering. Key advances include innovative molecular engineering strategies that enable highly selective ion transport by fine-tuning structural and functional attributes. Specific modifications to macrocyclic or helical foldamer structures have allowed precise control over ion selectivity and transport efficiency, with notable selectivity for K+, Li+, H+ and water molecules. Although challenges remain, future directions may focus on more innovative molecular designs, optimizing synthetic methods, improving membrane transport properties, integrating responsive designs that adapt to environmental stimuli, and fostering interdisciplinary collaborations. By emphasizing the pivotal role of aromatic foldamers in modern chemistry, this review aims to inspire further development, offering new molecular toolboxes and strategies to address technological and biological challenges in chemistry, biology, medicine, and materials science (Zhang et al. 2024).